A KEGG ortholog group

This ortholog is TSC22 domain family protein 2.
KEGG ortholog K29053
Symbol: TSC22D2

Genes in model organisms:
Homo sapiens (human): TSC22D2
Rattus norvegicus (rat): Tsc22d2
